Pathway figure: Putative biosynthetic pathway leading to triterpene saponins in Centella asiatica
Paper: Characterization of the Asiatic Acid Glucosyltransferase, UGT73AH1, Involved in Asiaticoside Biosynthesis in Centella asiatica (L.) Urban. Ok Tae Kim, et al. Int J Mol Sci. 2017 Dec;18(12):2630. PMC5751233, F1

Caption: Putative biosynthetic pathway leading to triterpene saponins in Centella asiatica. The precursors, β-amyrin and α-amyrin, are converted by a series of oxidative reactions to oleanene- and ursane-type aglycones, respectively. In the ursane-type triterpenoid pathway, asiatic acid is converted by UDP-glucosyltransferases (UGTs) to asiaticoside. The following enzymes are represented: bAS, β-amyrin synthase; MFS, multifunctional triterpene synthase; CYP716A83, C-28 oxidase; CYPs, cytochrome P450 monooxygenases; UGT73AH1, 28-O-glucosytransferase.
